MNXR177711: RXN0-5479.c

Reaction: hydrogencarbonate (MNXM1094693) + ATP (MNXM3) + 6-carboxyhexanoyl-CoA (MNXM727687) = malonyl-CoA (MNXM1106093) + ADP (MNXM40333) + phosphate (MNXM9)
Not balanced or not checked.
Compounds:
- hydrogencarbonate (MNXM1094693; chebi:17544), CHO3, charge -1, SMILES [H]OC(=O)[O-]
- ATP (MNXM3; chebi:30616), C10H12N5O13P3, charge -4, SMILES NC1=NC=NC2=C1N=CN2[C@@H]1O[C@H](COP(=O)([O-])OP(=O)([O-])OP(=O)([O-])[O-])[C@@H](O)[C@H]1O
- 6-carboxyhexanoyl-CoA (MNXM727687; chebi:57360), C28H41N7O19P3S, charge -5, SMILES CC(C)(COP(=O)([O-])OP(=O)([O-])OC[C@H]1O[C@@H](N2C=NC3=C2N=CN=C3N)[C@H](O)[C@@H]1OP(=O)([O-])[O-])[C@@H](O)C(=O)NCCC(=O)NCCSC(=O)CCCCCC(=O)[O-]
- malonyl-CoA (MNXM1106093; chebi:57384), C24H33N7O19P3S, charge -5, SMILES CC(C)(COP(=O)([O-])OP(=O)([O-])OC[C@H]1O[C@@H](N2C=NC3=C2N=CN=C3N)[C@H](O)[C@@H]1OP(=O)([O-])[O-])[C@@H](O)C(=O)NCCC(=O)NCCSC(=O)CC(=O)[O-]
- ADP (MNXM40333; chebi:456216), C10H12N5O10P2, charge -3, SMILES NC1=NC=NC2=C1N=CN2[C@@H]1O[C@H](COP(=O)([O-])OP(=O)([O-])[O-])[C@@H](O)[C@H]1O
- phosphate (MNXM9; chebi:43474), HO4P, charge -2, SMILES [H]OP(=O)([O-])[O-]

The same reaction in each source database:
- ModelSEED rxn26353 (RXN0-5479.c): ADP + Phosphate + Malonyl-CoA = ATP + 2 H+ + H2CO3 + Pimeloyl-CoA
